Anionic Backbone in NHC‐Stabilized Coinage Metal Complexes: New Precursors for Atomic Layer Deposition
Role of Anionic Backbone in NHC‐Stabilized Coinage Metal Complexes: New Precursors for Atomic Layer Deposition . Nils Boysen, et al. Chemistry. 2022 Mar 16;28(16):e202103798. PMC9303662, S1

Schematic illustration of the reaction pathway for the synthesis of the desired diketonate‐based complexes.

Automatic matches of the figure's words to Homo sapiens gene names (unchecked): MCU
